Globoside
=========

SwissLipids class SLM:000758294.
Abbreviation: Globo
Synonyms: Globo-series
Parent class: Ceramides and derivatives; Glycosphingolipids
ChEBI: CHEBI:61360
Subclasses: Globoside Gb3Cer; Globoside Forssman; Globoside Gb4Cer; Globoside NOR1; Globoside MSGG; Globoside DSGG; Globoside GalGb3Cer; Globoside NORint; Globoside NOR2; Globoside GalGb4Cer; Globoside GlcNAc-GalGb4Cer; Globoside GalGlcNAc-GalGb4Cer; Globoside Globo-Lex-9; Globoside Globo-H; Globoside GalGalGb3Cer; Globoside GalGalGalGb3Cer; Globoside Para-Forssman; Globoside Globo-A; Globoside NeuAc(a2-6)-MSGG; Globoside NeuAc(a2-8)-MSGG ; Globoside FucGalGb3Cer; Globoside GalNAcGalGb3Cer; Globoside Globo-B; Globoside SO3-GalGb4Cer; Globoside SO3-Gb4Cer; Globoside NeuGc-GalGb4Cer; Globoside NeuGcNeuGc-GalGb4Cer; Globoside GlcNAcGb3Cer; Globoside Branched Forssman; Globoside Fuc-Branched Forssman